JWS Online model panteleev3


The SBML for this model was obtained from the BioModels database (BioModels ID: BIOMD0000000361) Biomodels notes: Reproduction of figure 1 of the article. Model integrated using PySCeS and plotted with Matplotlib. JWS Online curation: This model was curated by reproducing the figures as described in the BioModels Notes. No additional changes were made.

Tissue factor pathway inhibitor: a possible mechanism of action.

  • Mikhail A Panteleev
  • Veronica I Zarnitsina
  • Fazoil I Ataullakhanov
Eur. J. Biochem. 2002; 269 (8): 2016-2031
Abstract
We have analyzed several mathematical models that describe inhibition of the factor VIIa-tissue factor complex (VIIa-TF) by tissue factor pathway inhibitor (TFPI). At the core of these models is a common mechanism of TFPI action suggesting that only the Xa-TFPI complex is the inhibitor of the extrinsic tenase activity. However, the model based on this hypothesis could not explain well all the available experimental data. Here, we show that a good quantitative description of all experimental data could be achieved in a model that contains two more assumptions. The first assumption is based on the hypothesis originally proposed by Baugh et al. [Baugh, R.J., Broze, G.J. Jr & Krishnaswamy, S. (1998) J. Biol. Chem. 273, 4378-4386], which suggests that TFPI could inhibit the enzyme-product complex Xa-VIIa-TF. The second assumption proposes an interaction between the X-VIIa-TF complex and the factor Xa-TFPI complex. Experiments to test these hypotheses are suggested.

60.0 second
1e-09 mole
Compartments (id, dimensions, size)
compartment compartment 3.0 1.0
Species (id, initial quantity, compartment)
TFPI TFPI 2.399999 compartment (compartment)
VIIa_TF VIIa_TF 0.9999997 compartment (compartment)
VIIa_TF_X VIIa_TF_X 0.0 compartment (compartment)
VIIa_TF_Xa VIIa_TF_Xa 0.0 compartment (compartment)
X X 169.9999 compartment (compartment)
Xa Xa 0.0 compartment (compartment)
Xa_TFPI Xa_TFPI 0.0 compartment (compartment)
Xa_TFPI_VIIa_TF Xa_TFPI_VIIa_TF 0.0 compartment (compartment)

Reactions (id, equation, then rate law)
reaction_1 reaction_1 X + VIIa_TF = VIIa_TF_X

compartment * (k1 * X * VIIa_TF - k2 * VIIa_TF_X)
reaction_2 reaction_2 VIIa_TF_X > VIIa_TF_Xa

compartment * k1 * VIIa_TF_X
reaction_3 reaction_3 VIIa_TF_Xa = Xa + VIIa_TF

compartment * (k1 * VIIa_TF_Xa - k2 * Xa * VIIa_TF)
reaction_4 reaction_4 Xa + TFPI = Xa_TFPI

compartment * (k1 * Xa * TFPI - k2 * Xa_TFPI)
reaction_5 reaction_5 VIIa_TF + Xa_TFPI = Xa_TFPI_VIIa_TF

compartment * (k1 * VIIa_TF * Xa_TFPI - k2 * Xa_TFPI_VIIa_TF)

Global parameters

Id Value

Local parameters

Id Value Reaction
k1 5.0 reaction_1 (reaction_1)
k2 770.0 reaction_1 (reaction_1)
k1 420.0 reaction_2 (reaction_2)
k1 770.0 reaction_3 (reaction_3)
k2 5.0 reaction_3 (reaction_3)
k1 0.054 reaction_4 (reaction_4)
k2 0.02 reaction_4 (reaction_4)
k1 0.44 reaction_5 (reaction_5)
k2 0.066 reaction_5 (reaction_5)

Assignment rules

Rate rules

Algebraic rules

Trigger Assignments